acylated cyanidin galactoside biosynthesis (MetaCyc pathway; reactions matched in BKMS-react)

1. UDP-alpha-D-galactose + cyanidin = UDP + cyanidin 3-O-beta-D-galactoside
   enzyme: cyanidin 3-O-galactosyltransferase (EC 2.4.1.294)
   note: natural substrates
   ids: MetaCyc RXN-13960; BRENDA BR50417
2. UDP-alpha-D-xylose + cyanidin 3-O-beta-D-galactoside = UDP + cyanidin 3-O-(beta-D-xylosyl-(1->2)-beta-D-galactoside)
   enzyme: cyanidin 3-O-galactoside 2''-O-xylosyltransferase (EC 2.4.2.50)
   note: natural substrates
   ids: MetaCyc RXN-13974; BRENDA BR50427
3. cyanidin 3-O-[beta-D-glucosyl-(1rarr6)]-[beta-D-xylosyl-(1rarr2)]-beta-D-galactoside + 1-O-(4-coumaroyl)-beta-D-glucose = cyanidin 3-O-[6-O-(4-coumaroyl)-beta-D-glucosyl-(1rarr6)]-[beta-D-xylosyl-(1rarr2)]-beta-D-galactoside + D-glucopyranose + H+
   enzyme: cyanidin 3-O-(6-O-glucosyl-2-O-xylosylgalactoside) 6'''-O-hydroxycinnamoyltransferase (EC 2.3.1.213)
   note: natural substrates
   ids: MetaCyc RXN-13962
4. UDP-alpha-D-glucose + cyanidin 3-O-[beta-D-xylosyl-(1rarr2)]-beta-D-galactoside = cyanidin 3-O-[beta-D-glucosyl-(1rarr6)]-[beta-D-xylosyl-(1rarr2)]-beta-D-galactoside + UDP + H+
   enzyme:  (EC 2.4.1)
   note: natural substrates
   ids: MetaCyc RXN-15321
5. cyanidin 3-O-[beta-D-glucosyl-(1rarr6)]-[beta-D-xylosyl-(1rarr2)]-beta-D-galactoside + 1-O-sinapoyl-beta-D-glucose = cyanidin 3-O-[6-O-sinapoyl-beta-D-glucosyl-(1rarr6)]-[beta-D-xylosyl-(1rarr2)]-beta-D-galactoside + D-glucopyranose + H+
   enzyme: cyanidin 3-O-(6-O-glucosyl-2-O-xylosylgalactoside) 6'''-O-hydroxycinnamoyltransferase (EC 2.3.1.213)
   note: natural substrates
   ids: MetaCyc RXN-15322
6. cyanidin 3-O-[beta-D-glucosyl-(1rarr6)]-[beta-D-xylosyl-(1rarr2)]-beta-D-galactoside + 1-O-feruloyl-beta-D-glucose = cyanidin 3-O-[6-O-feruloyl-beta-D-glucosyl-(1rarr6)]-[beta-D-xylosyl-(1rarr2)]-beta-D-galactoside + D-glucopyranose + H+
   enzyme: cyanidin 3-O-(6-O-glucosyl-2-O-xylosylgalactoside) 6'''-O-hydroxycinnamoyltransferase (EC 2.3.1.213)
   note: natural substrates
   ids: MetaCyc RXN-15323
Gene names in square brackets are Swiss-Prot proteins with that EC number.